Ganglioside GalGalNAc-GM1b(NeuGc)(d18:1(4E))

SwissLipids class SLM:000758541.
Synonyms: beta-D-galactosyl-(1->3)-N-acetyl-beta-D-galactosaminyl-(1->4)-[alpha-N-glycoloylneuraminosyl-(2->3)]-beta-D-galactosyl-(1->3)-N-acetyl-beta-D-galactosaminyl-(1->4)-beta-D-galactosyl-(1->4)-beta-D-glucosyl-(1<->1')-ceramide(d18:1(4E))(1-)
Parent class: beta-D-galactosyl-(1->3)-N-acetyl-beta-D-galactosaminyl-(1->4)-[alpha-N-glycoloylneuraminosyl-(2->3)]-beta-D-galactosyl-(1->3)-N-acetyl-beta-D-galactosaminyl-(1->4)-beta-D-galactosyl-(1->4)-beta-D-glucosyl-(11')-ceramide(1-)
Formula: C70H118N4O42R
SMILES: O[C@H]1[C@H]([C@H](O[C@H]([C@@H]1O)O[C@@H]2[C@H](O[C@@H](OC[C@@H]([C@@H](/C=C/CCCCCCCCCCCCC)O)NC(=O)*)[C@@H]([C@H]2O)O)CO)CO)O[C@H]3[C@@H]([C@H]([C@@H](O)[C@H](O3)CO)O[C@@H]4O[C@@H]([C@@H]([C@@H]([C@H]4O)O[C@]5(O[C@]([C@@H]([C@H](C5)O)NC(CO)=O)([C@@H]([C@@H](CO)O)O)[H])C([O-])=O)O[C@H]6[C@@H]([C@H]([C@@H](O)[C@H](O6)CO)O[C@H]7[C@@H]([C@@H](O)[C@H]([C@H](O7)CO)O)O)NC(C)=O)CO)NC(C)=O
ChEBI: CHEBI:141983
Lipid structures in the class: 85